Insulin binding causes activation of the insulin receptor (IR), which phosphorylates different substrate adaptors such as the insulin receptor substrate (IRS)
Modulation of Glucose Transporter Protein by Dietary Flavonoids in Type 2 Diabetes Mellitus. Fatemeh Hajiaghaalipour, et al. Int J Biol Sci. 2015;11(5):508-524. PMC4400383, F3

Insulin binding causes activation of the insulin receptor (IR), which phosphorylates different substrate adaptors such as the insulin receptor substrate (IRS). Upon tyrosine phosphorylation, IRS displays binding sites for many signaling partners. Among this signaling pathways PI3K has the main role in insulin function, through the activation of the Akt/PKB and the PKCζ cascades. Activated Akt leads to induction of glycogen synthesis via inhibition of glycogen synthase kinase (GSK-3); protein synthesis through mammalian target of rapamycin (mTOR) and downstream molecules; and regulation of cell proliferation via inhibition of pro-apoptotic agents such as forkhead family transcription factors, bcl-2-associated death promoter (Bad) and GSK-3. The activated Akt eventually leads to translocation GLUT4 to plasma membrane and glucose uptake. In addition to PI3K/Akt pathway.

Text mining of the figure suggests these Homo sapiens genes: PTEN, PDK1, AKT2, TSC2, RHEB, EIF4E, GAB1
Text mining of the figure suggests these Mus musculus genes: Pten, Pdk1, Akt2, Tsc2, gs, Gs, Rheb, Eif4e, Gab1
